RHEA:84627: (2E,9Z,12Z,15Z)-octadecatetraenoyl-CoA + H2O = (3S)-hydroxy-(9Z,12Z,15Z)-octadecatrienoyl-CoA

Left side:
- (2E,9Z,12Z,15Z)-octadecatetraenoyl-CoA [(2E,9Z,12Z,15Z)-octadecatetraenoyl-CoA(4−)]: CHEBI:233840; formula C39H58N7O17P3S, charge -4; SMILES CC/C=C\C/C=C\C/C=C\CCCCC/C=C/C(=O)SCCNC(=O)CCNC(=O)[C@H](O)C(C)(C)COP(=O)([O-])OP(=O)([O-])OC[C@H]1O[C@@H](n2cnc3c(N)ncnc32)[C@H](O)[C@@H]1OP(=O)([O-])[O-]
- H2O [water]: CHEBI:15377; formula H2O, charge 0; SMILES O
Right side:
- (3S)-hydroxy-(9Z,12Z,15Z)-octadecatrienoyl-CoA [(3S,9Z,12Z,15Z)-3-hydroxyoctadecatrienoyl-CoA(4−)]: CHEBI:233841; formula C39H60N7O18P3S, charge -4; SMILES CC/C=C\C/C=C\C/C=C\CCCCC[C@H](O)CC(=O)SCCNC(=O)CCNC(=O)[C@H](O)C(C)(C)COP(=O)([O-])OP(=O)([O-])OC[C@H]1O[C@@H](n2cnc3c(N)ncnc32)[C@H](O)[C@@H]1OP(=O)([O-])[O-]
Reaction SMILES (left to right): CC/C=C\C/C=C\C/C=C\CCCCC/C=C/C(=O)SCCNC(=O)CCNC(=O)[C@H](O)C(C)(C)COP(=O)([O-])OP(=O)([O-])OC[C@H]1O[C@@H](N2C=NC3=C2N=CN=C3N)[C@H](O)[C@@H]1OP(=O)([O-])[O-].[H]O[H]>>CC/C=C\C/C=C\C/C=C\CCCCC[C@H](O)CC(=O)SCCNC(=O)CCNC(=O)[C@H](O)C(C)(C)COP(=O)([O-])OP(=O)([O-])OC[C@H]1O[C@@H](N2C=NC3=C2N=CN=C3N)[C@H](O)[C@@H]1OP(=O)([O-])[O-]
Status: preliminary, chemically balanced.
Gene Ontology function: GO:0018812 3-hydroxyacyl-CoA dehydratase activity
Comment: Inferred from experimental evidence in parent RHEA:78915.
Specific form of: a long-chain (3S)-3-hydroxy fatty acyl-CoA = a long-chain (2E)-enoyl-CoA + H2O (RHEA:78915)

Enzymes curated in Swiss-Prot (4 proteins, 4 organisms):
- Homo sapiens (Human): HADHA, Trifunctional enzyme subunit alpha, mitochondrial (P40939; physiological direction left-to-right; curator inference; PMID:1550553, PMID:38372965, PMID:8135828, PMID:8163672)
- Mus musculus (Mouse): Hadha, Trifunctional enzyme subunit alpha, mitochondrial (Q8BMS1; physiological direction left-to-right; by similarity)
- Rattus norvegicus (Rat): Hadha, Trifunctional enzyme subunit alpha, mitochondrial (Q64428; physiological direction left-to-right; by similarity)
- Sus scrofa (Pig): HADHA, Trifunctional enzyme subunit alpha, mitochondrial (Q29554; physiological direction left-to-right; by similarity)

Literature: PMID:26474213
